A drug

[Efficacy]
* Antibacterial

Name of this drug: Bambermycins (USAN)
KEGG drug D03050
Also called: Flavomycin (TN)

[Cross-references]
* CAS: 11015-37-5
* PubChem: 17397205
* ChEBI: 28908
* NIKKAJI: J203.506E
